Relations of Homo sapiens AAAS in Comparative Toxicogenomics Database, through Pathway Commons
Pathway Commons computed the links between genes from records about chemicals. Many just mean that two genes share a chemical or a treatment in the cited papers.

AAAS has its expression controlled by FGF2 [PMID 37664457]; PPARA [PMID 19710929].
AAAS has its state changed by OGA.
AAAS is affected by 14-Deoxy-11,12-didehydroandrographolide [PMID 22101062]; 4,4'-sulfonyldiphenol [PMID 31601247]; Enterolactone [PMID 19167446]; FR900359 [PMID 37730182]; acrolein [PMID 32699268]; all-trans-retinoic acid [PMID 33167477]; alpha-pinene [PMID 32699268]; aristolochic acid A [PMID 33212167]; bisphenol A [PMID 31601247, 33376534]; cobalt dichloride [PMID 19320972]; coumestrol [PMID 19167446]; doxorubicin [PMID 29803840]; enzyme inhibitor [PMID 23301498]; fulvestrant [PMID 31601247]; ivermectin [PMID 32959892]; ozone [PMID 32699268]; pirinixic acid [PMID 19710929]; sunitinib [PMID 31533062]; volatile organic compound [PMID 32699268].